Regulon: MetJ regulon
Organism: Shewanella putrefaciens CN-32
Source: RegPrecise 3
Regulator type: Transcription factor
Regulation mode: repressor
Size: 18 genes in 14 operons
Method: comparative genomics reconstruction; positions are relative to the first gene's start codon
Biological process: Methionine biosynthesis; Methionine metabolism
Effector: S-adenosylmethionine
Regulator family: MetJ
Regulator locus tag: Sputcn32_0615
Regulog: MetJ - Shewanellaceae

Regulated operons:
Operon metT
  Sites: AAACATCT-(0)-AGACGTCT at -153 (score 7.1); AGACGTCT-(0)-AAATTGAC at -145 (score 5.3)
  metT (Sputcn32_0924): Methionine transporter MetT, NhaC antiporter family
Operon COG3126-metA
  Sites: GGACATGT-(0)-GGACATCC at -48 (score 5.3); GGACATCC-(0)-AGAAGTCT at -40 (score 6.3)
  COG3126 (Sputcn32_1394): Lipoprotein-related protein
  metA (Sputcn32_1395): Homoserine O-succinyltransferase (EC 2.3.1.46)
Operon metB-metL
  Sites: AGACGTCT-(0)-AAACGTCT at -102 (score 7.3); AGACGTCC-(0)-AGACATCT at -47 (score 7.2)
  metB (Sputcn32_0616): Cystathionine gamma-synthase (EC 2.5.1.48)
  metL (Sputcn32_0617): Aspartokinase (EC 2.7.2.4) / Homoserine dehydrogenase (EC 1.1.1.3)
Operon metK
  Site: AGCCGTCT-(0)-AGATGTAG at -59 (score 5.8)
  metK (Sputcn32_0871): S-adenosylmethionine synthetase (EC 2.5.1.6)
Operon metY
  Sites: AAATTTTT-(0)-AGACTTCT at -110 (score 5.7); AGACTTCT-(0)-AGATGTCT at -102 (score 6.9)
  metY (Sputcn32_0932): O-acetylhomoserine sulfhydrylase (EC 2.5.1.49) / O-succinylhomoserine sulfhydrylase (EC 2.5.1.48)
Operon metR
  Sites: GGGCGTCT-(0)-GGACGTCT at -97 (score 6.3); GGACGTCT-(0)-AGAAGTTT at -89 (score 6.4)
  metR (Sputcn32_3173): Homocysteine-responsive transcriptional regulator of methionine metabolism, LysR family
Operon metH
  Sites: GGACGTCT-(0)-ATACGTTT at -144 (score 6.3); ATACGTTT-(0)-AAATGTCC at -136 (score 5.7)
  metH (Sputcn32_2965): 5-methyltetrahydrofolate--homocysteine methyltransferase (EC 2.1.1.13)
Operon metJ
  Sites: AGATGTCT-(0)-GGACGTCT at -181 (score 7); GGACGTCT-(0)-AAATGTAC at -173 (score 6); AGGCGTTA-(0)-AGACGTTT at -134 (score 5.6); AGACGTTT-(0)-AGACGTCT at -126 (score 7.3); AGACGTCT-(0)-AAACATAA at -118 (score 6.1)
  metJ (Sputcn32_0615): S-adenosylmethionine-responsive transcriptional repressor MetJ
Operon msrA
  Site: AGCCATCT-(0)-AGACTTCT at -29 (score 6.5)
  msrA (Sputcn32_1883): Peptide methionine sulfoxide reductase MsrA (EC 1.8.4.11)
Operon metF
  Sites: GGACATGT-(0)-AGACGTCC at -100 (score 6); AGACGTCC-(0)-AAACGTCC at -92 (score 6.8)
  metF (Sputcn32_0618): 5,10-methylenetetrahydrofolate reductase (EC 1.5.1.20)
Operon btuB
  Sites: ATCCGTAT-(0)-AGACGTCT at -433 (score 6.2); AGACGTCT-(0)-ATAATGCT at -425 (score 5.5)
  btuB (Sputcn32_3176): TonB-dependent outer membrane transporter for vitamin B12
Operon pcbC-mdeA2
  Sites: AGAAGTAT-(0)-AGATGCCT at -147 (score 5.8); AGATGCCT-(0)-AGATGTGT at -139 (score 5.5)
  pcbC (Sputcn32_0728): putative 2OG-Fe(II) oxygenase
  mdeA2 (Sputcn32_0729): Methionine gamma-lyase (EC 4.4.1.11)
Operon mmuM-mmuP
  Sites: AGCCATCT-(0)-AGACATCT at -103 (score 6.7); AGACATCT-(0)-AGATGTTT at -95 (score 6.7)
  mmuM (Sputcn32_3865): Homocysteine S-methyltransferase (EC 2.1.1.10)
  mmuP (Sputcn32_3864): S-methylmethionine transporter
Operon metE
  Sites: AAACTTCT-(0)-AGACGTCC at -127 (score 6.6); AGACGTCC-(0)-AGACGCCC at -119 (score 6.5)
  metE (Sputcn32_3172): 5-methyltetrahydropteroyltriglutamate--homocysteine methyltransferase (EC 2.1.1.14)
